Type: small molecule
Organism: Homo sapiens

Curated causal relations that act on it:
DPYD (Dihydropyrimidine dehydrogenase [NADP(+)]) down-regulates the quantity of [this small molecule] by chemical modification.
  Evidence (PMID 10499634): Dihydropyrimidine dehydrogenase (DPD) is responsible for degradation of the pyrimidines [this small molecule] and thymine and the inactivation of the chemotherapeutic agent 5-fluorouracil. DPD activity is highly variable in cancer populations, and this variation may influence the antitumor efficacy of 5-fluorouracil.

UPP1 (Uridine phosphorylase 1) down-regulates the quantity of [this small molecule] by chemical modification.
  Evidence (PMID 21855639; Homo sapiens): Uridine phosphorylase (UPP) catalyzes the reversible conversion of uridine to [this small molecule] and ribose-1-phosphate and plays an important pharmacological role in activating fluoropyrimidine nucleoside chemotherapeutic agents such as 5-fluorouracil and capecitabine. Most vertebrate animals, including humans, possess two homologs of this enzyme (UPP1 & UPP2), of which UPP1 has been more thoroughly studied and is better characterized

UPP2 (Uridine phosphorylase 2) down-regulates the quantity of [this small molecule] by chemical modification.
  Evidence (PMID 21855639; Homo sapiens): Uridine phosphorylase (UPP) catalyzes the reversible conversion of uridine to [this small molecule] and ribose-1-phosphate and plays an important pharmacological role in activating fluoropyrimidine nucleoside chemotherapeutic agents such as 5-fluorouracil and capecitabine. Most vertebrate animals, including humans, possess two homologs of this enzyme (UPP1 & UPP2), of which UPP1 has been more thoroughly studied and is better characterized

Regulated entity: uracil
Identifier: CHEBI:17568